Pathway: 3-deoxy-D-manno-octulosonate biosynthesis
Organism: Cupriavidus taiwanensis (strain DSM 17343 / BCRC 17206 / CCUG 44338 / CIP 107171 / LMG 19424 / R1) (Ralstonia taiwanensis (strain LMG 19424))

Class: Carbohydrate biosynthesis

Sub-pathway: 3-deoxy-D-manno-octulosonate from D-ribulose 5-phosphate
Step 2 of 3: 2-dehydro-3-deoxyphosphooctonate aldolase, gene kdsA (RALTA_A1166), UniProt B3R497, EC 2.5.1.55
  D-arabinose 5-phosphate + phosphoenolpyruvate + H2O = 3-deoxy-alpha-D-manno-2-octulosonate-8-phosphate + phosphate [RHEA:14053]
  Location: Cytoplasm
  Evidence for the pathway: by sequence model
